MNXR120567: reaction in the MetaNetX namespace

Reaction: alpha-D-glucose 1,6-bisphosphate + a phosphoglucomutase = alpha-D-glucose 1-phosphate + a phosphorylated phosphoglucomutase
Mass and charge balanced.
Compounds:
- alpha-D-glucose 1,6-bisphosphate (MNXM1102141; chebi:58392), C6H10O12P2, charge -4, SMILES O=P([O-])([O-])OC[C@H]1O[C@H](OP(=O)([O-])[O-])[C@H](O)[C@@H](O)[C@@H]1O
- a phosphoglucomutase (MNXM164487; metacycM:Phosphoglucomutase), C3H5NO2*2, charge 0, SMILES [*]N[C@@H](CO)C([*])=O
- alpha-D-glucose 1-phosphate (MNXM1364214; chebi:58601), C6H11O9P, charge -2, SMILES O=P([O-])([O-])O[C@H]1O[C@H](CO)[C@@H](O)[C@H](O)[C@H]1O
- a phosphorylated phosphoglucomutase (MNXM164489; metacycM:Phosphorylated-phosphoglucomutase), C3H4NO5P*2, charge -2, SMILES [*]N[C@@H](COP(=O)([O-])[O-])C([*])=O

The same reaction in each source database:
- MetaCyc RXN-16997: a phosphorylated phosphoglucomutase + alpha-D-glucopyranose 1-phosphate <=> alpha-D-glucose 1,6-bisphosphate + a phosphoglucomutase
